Acetyltropine (cpd09203) in ModelSEED biochemistry

formula C10H18NO2, charge 1, mass 183.0; SMILES CC(=O)OC1CC2CCC(C1)[NH+]2C; InChIKey MDIDMOWWLBGYPG-UHFFFAOYSA-O

Synonyms: 3-Acetyltropine

KEGG C12452

Formed in:
- Tropine <=> Acetyltropine (rxn04566, EC 2.3.1.-)
- Acetyl-CoA + Tropine <=> CoA + Acetyltropine (rxn14332, EC 2.3.1.185)